Organism: Homo sapiens

Regulation collected from pathway and interaction resources:
[this gene product] ([this gene product]) activates [this gene product] [HINT, HuRI, InnateDB, IntAct, Kinexus, NetPath, PhosphoSite, SIGNOR, dbPTM, iPTMnet; PMID 10880512, 14743216, 16824733, 19337385, 21123652, 26320862, 26455654, 27045108, 27109867, 28545134, 29057049, 29409752, 30026309, 30279485, 30344914, 30478312, 31265286, 31749904, 37673444, 25416956, 32296183, 18691976, 14638696, 24658576, 31350258, 17525332, 19369195]
NOD2 (Nucleotide-binding oligomerization domain-containing protein 2) inhibits (majority of sources) or activates [this gene product] [BioGRID, DOMINO, DeathDomain, HINT, HPRD, InnateDB, IntAct, KEGG, KEGG-MEDICUS, Macrophage, SIGNOR, SPIKE, Wang; PMID 11087742, 19592251, 15620648, 18775659, 19337385, 19464198, 22470564, 22665475, 16492792, 16552041, 16714539, 17054981, 19266573, 21931826, 22829933, 27812135, 19667203, 24790089, 35273242, 11894098, 15107016, 16203728, 17355968]
NOD1 (Nucleotide-binding oligomerization domain-containing protein 1) inhibits (majority of sources) or activates [this gene product] [DOMINO, DeathDomain, HINT, HPRD, InnateDB, IntAct, KEGG, KEGG-MEDICUS, Macrophage, SPIKE, Wang; PMID 10329646, 10224040, 11463746, 12459189, 17054981, 19337385, 22470564, 23300079, 29997244, 37398436, 19667203, 24958724, 10880512, 11894098, 15107016, 16189514]
XIAP (E3 ubiquitin-protein ligase XIAP) activates [this gene product] [BioGRID, HINT, InnateDB, IntAct, KEGG, Wang; PMID 29452636, 32954645, 33460440, 19667203, 21931591, 22607974, 23818254, 30026309, 32707033, 35437868, 37673444, 38191507, 25416956, 31515488]
TRAF6 (TNF receptor-associated factor 6) acts on [this gene product] [BioGRID, HINT, HPRD, InnateDB, Macrophage, SPIKE, Wang; PMID 18329614, 15691841, 16824733, 9642260, 10500182, 17947236, 8837778, 16189514]
BIRC2 (Baculoviral IAP repeat-containing protein 2) activates [this gene product] [HINT, HPRD, InnateDB, IntAct, KEGG, SIGNOR, SPIKE, Wang; PMID 19464198, 21931591, 30026309, 9642260, 16189514]
TRAF2 (TNF receptor-associated factor 2) activates (majority of sources) or inhibits [this gene product] [HINT, HPRD, InnateDB, IntAct, KEGG, SPIKE, Wang; PMID 21903422, 32707033, 9705938, 16713569]
FGR (Tyrosine-protein kinase Fgr) acts on [this gene product] [PhosphoSite; PMID 21123652, 24958724, 31113864]
BIRC3 (Baculoviral IAP repeat-containing protein 3) activates [this gene product] [HINT, InnateDB, IntAct, SIGNOR, Wang; PMID 19464198, 21931591]
CARD6 (Caspase recruitment domain-containing protein 6) activates [this gene product] [DeathDomain, HINT, HPRD, InnateDB, KEGG, Wang; PMID 12775719, 16418290]
CARD9 (Caspase recruitment domain-containing protein 9) activates [this gene product] [DeathDomain, InnateDB, KEGG, Wang; PMID 17486093, 17187069]
ERBIN (Erbin) inhibits [this gene product] [Macrophage; PMID 16203728, 16714539]
IRAK1 (Interleukin-1 receptor-associated kinase 1) acts on [this gene product] [HINT, HPRD, InnateDB, PhosphoPoint, Wang; PMID 15691841, 16824733]
ATM (Serine-protein kinase ATM) acts on [this gene product] [SPIKE; PMID 17525332]
LRRK2 (Leucine-rich repeat serine/threonine-protein kinase 2) activates [this gene product] [REACH, SIGNOR; PMID 27830463]
NLRC4 (NLR family CARD domain-containing protein 4) inhibits [this gene product] [Macrophage; PMID 15107016]
TRIP6 (Thyroid receptor-interacting protein 6) activates [this gene product] [InnateDB, KEGG, Macrophage, Wang; PMID 15657077]
UBE2N (Ubiquitin-conjugating enzyme E2 N) acts on [this gene product] [Macrophage; PMID 17947236]
UBE2V1 (Ubiquitin-conjugating enzyme E2 variant 1) acts on [this gene product] [Macrophage; PMID 17947236]
ZNRF4 (E3 ubiquitin-protein ligase ZNRF4) inhibits [this gene product] [SIGNOR; PMID 28656966]
Signalling regulators without a cited paper, each activates [this gene product]: ATP6AP1, CD40LG, GDI1, RBCK1, SCYL1 [KEGG]; MYD88 [Wang]
Signalling regulators without a cited paper, each inhibits [this gene product]: MAPK1 [Wang]
Signalling regulators without a cited paper, each acts on [this gene product]: SRC [iPTMnet]
Signalling regulators without a cited paper, each activates (majority of sources) or inhibits [this gene product]: TNFAIP3 [KEGG, Wang]
E2F4 (Transcription factor E2F4) induces transcription of [this gene product] [DoRothEA-A, HTRIdb, PAZAR, RegNetwork, TRED, DoRothEA confidence A; PMID 17531812]
NFKB1 (Nuclear factor NF-kappa-B p105 subunit) induces transcription of [this gene product] [ARACNe-GTEx, RegNetwork, TRED, TRRUST, DoRothEA confidence A; PMID 19693652]
RELA (Transcription factor p65) induces transcription of [this gene product] [ARACNe-GTEx, HOCOMOCO, TRRUST, DoRothEA confidence A; PMID 19693652]
Small molecules without a cited paper, each acts on [this gene product]: 24826799 [CancerDrugsDB]
Phosphorylation at Ser174 by [this gene product] [PhosphoSite]
Phosphorylation at Ser176 by [this gene product] [HPRD, KEA, PhosphoSite, RLIMS-P, SIGNOR, phosphoELM; PMID 18691976, 16824733, 26320862, 27830463]; LRRK2 [REACH, SIGNOR; PMID 27830463]
Phosphorylation at Ser178 by [this gene product] [PhosphoSite]
Phosphorylation at Ser180 by [this gene product] [PhosphoSite]
Phosphorylation at Ser181 by [this gene product] [PhosphoSite]
Phosphorylation at Tyr474 by [this gene product] [HPRD, PhosphoSite, RLIMS-P; PMID 21123652, 24658576, 24958724]; FGR [PhosphoSite]
Binding partners, no direction known: PYCARD [DeathDomain, InnateDB; PMID 14634131]

Intercellular roles and location: intracellular, plasma membrane, receptor
NetPath pathways: T Cell Receptor (TCR)

Target: RIPK2
Identifier: O43353
Protein name: Receptor-interacting serine/threonine-protein kinase 2